Pathway figure: Deucravacitinib selectively targets TYK2, a central signaling hub in the JAK–STAT pathway
Paper: Targeting TYK2 in Cutaneous Autoimmunity: Deucravacitinib-Induced Remission of Discoid Lupus and Psoriasis with Supportive Confocal Microscopy Findings. Francesco D’Oria, et al. Dermatol Ther (Heidelb). 2026 Jun;16(6). PMC13237309, F5
Possible Homo sapiens genes, matched automatically to the figure's text: JAK1, TYK2, JAK2, STAT1, STAT2

Caption: Deucravacitinib selectively targets TYK2, a central signaling hub in the JAK–STAT pathway. On the left, IFN-I receptor engagement highlights the interferon-driven axis implicated in lupus erythematosus. On the right, IL-12 and IL-23 receptor signaling illustrates the psoriatic pathway. Both converge downstream on TYK2, whose inhibition disrupts pathogenic signaling in systemic and cutaneous lupus as well as psoriasis, thereby providing a unifying therapeutic mechanism
